Reaction: 4 H(+) (MNXM1) + ADP (MNXM40333) + a 1-phosphatidyl-1D-myo-inositol 4,5-bisphosphate (MNXM732416) = ATP (MNXM3) + a 1-phosphatidyl-1D-myo-inositol 5-phosphate (MNXM726039)
Mass and charge balanced.
Compounds:
- H(+) (MNXM1; mnx:PROTON), H, charge 1, SMILES [H+]
- ADP (MNXM40333; chebi:456216), C10H12N5O10P2, charge -3, SMILES NC1=NC=NC2=C1N=CN2[C@@H]1O[C@H](COP(=O)([O-])OP(=O)([O-])[O-])[C@@H](O)[C@H]1O
- a 1-phosphatidyl-1D-myo-inositol 4,5-bisphosphate (MNXM732416; metacycM:PHOSPHATIDYL-MYO-INOSITOL-45-BISPHOSPHA), C11H14O19P3*2, charge -5, SMILES [*]C(=O)OC[C@H](COP(=O)([O-])O[C@@H]1[C@H](O)[C@H](O)[C@@H](OP(=O)([O-])[O-])[C@H](OP(=O)([O-])[O-])[C@H]1O)OC([*])=O
- ATP (MNXM3; chebi:30616), C10H12N5O13P3, charge -4, SMILES NC1=NC=NC2=C1N=CN2[C@@H]1O[C@H](COP(=O)([O-])OP(=O)([O-])OP(=O)([O-])[O-])[C@@H](O)[C@H]1O
- a 1-phosphatidyl-1D-myo-inositol 5-phosphate (MNXM726039; metacycM:1-PHOSPHATIDYL-1D-MYO-INOSITOL-5-PHOSPHA), C11H18O16P2*2, charge 0, SMILES [*]C(=O)OC[C@H](COP(=O)(O)O[C@H]1[C@H](O)[C@@H](OP(=O)(O)O)[C@H](O)[C@@H](O)[C@H]1O)OC([*])=O

The same reaction in each source database:
- MetaCyc: a 1-phosphatidyl-1D-myo-inositol 5-phosphate + ATP => a 1-phosphatidyl-1D-myo-inositol 4,5-bisphosphate + ADP + H+

Names: 1-phosphatidylinositol-5-phosphate 4-kinase
EC numbers: 2.7.1.149 (1-phosphatidylinositol-5-phosphate 4-kinase)
Source identifiers: MetaCyc 2.7.1.149-RXN
MetaNetX MNXR146032
